L-arginine degradation XII (MetaCyc pathway; reactions matched in BKMS-react)

-  (EC 2.6.1): L-arginine + deaminated amino group donor = 5-guanidino-2-oxopentanoate + aminated amino group donor
   note: natural substrates, generic
   ids: MetaCyc RXN-15645
-  (EC 1.2.1): 4-guanidinobutyraldehyde + oxidized electron carrier + H2O = 4-guanidinobutanoate + reduced two electron carrier + H+
   note: natural substrates, generic
   ids: MetaCyc RXN-15646
- 5-guanidino-2-oxopentanoate decarboxylase (EC 4.1.1.75): 5-guanidino-2-oxopentanoate = 4-guanidinobutanal + CO2
   note: natural substrates
   ids: KEGG R03178; MetaCyc 4.1.1.75-RXN; BRENDA BR336
- D-arginase (EC 3.5.3.10); Guanidinopropionase (EC 3.5.3.17) [Homo sapiens AGMAT; Mus musculus Agmat]; guanidinoacetase (EC 3.5.3.2); guanidinobutyrase (EC 3.5.3.7) [Homo sapiens AGMAT; Mus musculus Agmat]: 4-guanidinobutanoate + H2O = 4-aminobutanoate + urea
   note: natural substrates
   ids: KEGG R01990; MetaCyc GUANIDINOBUTYRASE-RXN; SABIO-RK 2030; BRENDA BR22731
Gene names in square brackets are Swiss-Prot proteins with that EC number.